# C1b-C2x:C6a+*-*+C2x:C5a-C2x; C5a-C2x:O5a+S2a+*-*+*+C2y:C1b-C2x
KEGG reaction class RC02927 (atom-type changes at the reaction centre, the different atoms and the matched atoms)

## Substrate-product pairs
Malonyl-CoA / 6,8a-Seco-6,8a-deoxy-5-oxoavermectin ''2b'' aglycone
Malonyl-CoA / 6,8a-Seco-6,8a-deoxy-5-oxoavermectin ''1b'' aglycone
Malonyl-CoA / 6,8a-Seco-6,8a-deoxy-5-oxoavermectin ''2a'' aglycone
Malonyl-CoA / 6,8a-Seco-6,8a-deoxy-5-oxoavermectin ''1a'' aglycone

## Reactions
2-Methylbutanoyl-CoA + 5 Methylmalonyl-CoA + 7 Malonyl-CoA + 9 NADPH + 9 H+ <=> 6,8a-Seco-6,8a-deoxy-5-oxoavermectin ''2a'' aglycone + 12 CO2 + 13 CoA + 5 H2O + 9 NADP+ (R06480)
2-Methylbutanoyl-CoA + 5 Methylmalonyl-CoA + 7 Malonyl-CoA + 9 NADPH + 9 H+ <=> 6,8a-Seco-6,8a-deoxy-5-oxoavermectin ''1a'' aglycone + 12 CO2 + 13 CoA + 6 H2O + 9 NADP+ (R06481)
2-Methylpropanoyl-CoA + 5 Methylmalonyl-CoA + 7 Malonyl-CoA + 9 NADPH + 9 H+ <=> 6,8a-Seco-6,8a-deoxy-5-oxoavermectin ''2b'' aglycone + 12 CO2 + 13 CoA + 5 H2O + 9 NADP+ (R06482)
2-Methylpropanoyl-CoA + 5 Methylmalonyl-CoA + 7 Malonyl-CoA + 9 NADPH + 9 H+ <=> 6,8a-Seco-6,8a-deoxy-5-oxoavermectin ''1b'' aglycone + 12 CO2 + 13 CoA + 6 H2O + 9 NADP+ (R06483)

## Pathways
Biosynthesis of secondary metabolites (rn01110)

## Orthologs
avermectin polyketide synthase AveA1 (K14371)
avermectin polyketide synthase AveA2 (K24567)
avermectin polyketide synthase AveA3 (K24568)
avermectin polyketide synthase AveA4 (K24569)
